A compound

Properties:
  Formula: C12H27ClSn
  Exact mass: 326.0823
  Mol weight: 325.50

Name of this compound: Tributyltin chloride
KEGG compound C15224
Also called: Tri-n-butylchlorotin; Tributylchlorostannane

Cross-references:
  CAS: 1461-22-9
  PubChem: 17396221
  ChEBI: 79734
  J-GLOBAL: J2.128H
